Organism: Escherichia coli K-12 MG1655
Source: ECMDB

## Proteins
60 kDa chaperonin (groL, b4143, P0A6F5); ATP-dependent DNA helicase recQ (recQ, b3822, P15043); ATP-dependent RNA helicase rhlB (rhlB, b3780, P0A8J8); ATP-dependent RNA helicase rhlE (rhlE, b0797, P25888); Chaperone protein DnaK (dnaK, b0014, P0A6Y8); Cold-shock DEAD box protein A (deaD, b3162, P0A9P6); Poly(A) polymerase (pcnB, b0143, P0ABF1); RNA pyrophosphohydrolase (rppH, b2830, P0A776); RNA-binding protein Hfq (hfq, b4172, P0A6X3); Ribonuclease E (rne, b1084, P21513); Ribonuclease R (rnr, b4179, P21499); Transcription termination factor Rho (rho, b3783, P0AG30)

## Metabolites
ADP; Adenosine triphosphate; Phosphate; Pyrophosphate; Water

Pathway: RNA degradation (eco03018)